Organism: Macaca nemestrina (Pig-tailed macaque)

Member: Tripartite motif-containing protein 5, gene TRIM5, UniProt Q2YEN0, EC 2.3.2.27
  S-ubiquitinyl-[E2 ubiquitin-conjugating enzyme]-L-cysteine + [acceptor protein]-L-lysine = [E2 ubiquitin-conjugating enzyme]-L-cysteine + N(6)-ubiquitinyl-[acceptor protein]-L-lysine.
  Location: Cytoplasm. Nucleus
  Function: Capsid-specific restriction factor that prevents infection from non-host-adapted retroviruses. Blocks viral replication early in the life cycle, after viral entry but before reverse transcription. In addition to acting as a capsid-specific restriction factor, also acts as a pattern recognition receptor that activates innate immune signaling in response to the retroviral capsid lattice. Binding to the viral capsid triggers its E3 ubiquitin ligase activity, and in concert with the heterodimeric ubiquitin conjugating enzyme complex UBE2V1-UBE2N (also known as UBC13-UEV1A complex) generates 'Lys-63'-linked polyubiquitin chains, which in turn are catalysts in the autophosphorylation of the MAP3K7/TAK1 complex (includes TAK1, TAB2, and TAB3). Activation of the MAP3K7/TAK1 complex by autophosphorylation results in the induction and expression of NF-kappa-B and MAPK-responsive inflammatory genes, thereby leading to an innate immune response in the infected cell. Plays a role in regulating autophagy through activation of autophagy regulator BECN1 by causing its dissociation from its inhibitors BCL2 and TAB2.

Pathway: protein ubiquitination (protein modification) in Macaca nemestrina (Pig-tailed macaque).
